MNXR164316: reaction in the MetaNetX namespace

Reaction: a [PmsG non-ribosomal peptide synthase] (MNXM1089808) + pre-pseudomonine (MNXM1100461) = N-hydroxyhistamine (MNXM1100792) + a salicylmethyloxazolinyl-[PmsG non-ribosomal peptide synthase] (MNXM744044)
Mass and charge balanced.
Compounds:
- a [PmsG non-ribosomal peptide synthase] (MNXM1089808; metacycM:PmsG), C14H25N3O8PS*2, charge -1, SMILES [*]N[C@@H](COP(=O)([O-])OCC(C)(C)[C@@H](O)C(=O)NCCC(=O)NCCS)C([*])=O
- pre-pseudomonine (MNXM1100461; chebi:196949), C16H18N4O4, charge 0, SMILES C[C@H]1OC(C2=CC=CC=C2O)=N[C@@H]1C(=O)N(O)CCC1=CNC=N1
- N-hydroxyhistamine (MNXM1100792; chebi:196952), C5H9N3O, charge 0, SMILES ONCCC1=CNC=N1
- a salicylmethyloxazolinyl-[PmsG non-ribosomal peptide synthase] (MNXM744044; metacycM:Salicylmethyloxazolinyl-PmsG), C25H34N4O11PS*2, charge -1, SMILES [*]N[C@@H](COP(=O)([O-])OCC(C)(C)[C@@H](O)C(=O)NCCC(=O)NCCSC(=O)[C@H]1N=C(C2=CC=CC=C2O)O[C@@H]1C)C([*])=O

The same reaction in each source database:
- MetaCyc RXN-19439: N-hydroxyhistamine + a salicylmethyloxazolinyl-[PmsG non-ribosomal peptide synthase] => pre-pseudomonine + a [PmsG non-ribosomal peptide synthase]
